MNXR157805: Transport of GluAsnLeu, Extracellular

Reaction: PMF (MNXM01) [side 1] + Glutaminyl-Asparaginyl-Leucine (MNXM744714) [side 1] = PMF (MNXM01) [side 2] + Glutaminyl-Asparaginyl-Leucine (MNXM744714) [side 2]
Mass and charge balanced. Transport between compartments.

The same reaction in each source database:
- BiGG GLUASNLEUt (Transport of GluAsnLeu, Extracellular): H+ [cytosol] + Glutaminyl-Asparaginyl-Leucine [cytosol] = H+ [extracellular] + Glutaminyl-Asparaginyl-Leucine [extracellular]
- VMH GLUASNLEUt: h [extracellular] + Glutaminyl-Asparaginyl-Leucine [extracellular] => h [cytosol] + Glutaminyl-Asparaginyl-Leucine [cytosol]
